Effect of fatty acids on intracellular pneumocandin B0 storage in the fermentation of Glarea lozoyensis
Effect of fatty acids on intracellular pneumocandin B0 storage in the fermentation of Glarea lozoyensis. Weiting Zhang, et al. Bioresour Bioprocess. 2023 Dec;10(1):63. PMC10992745, F6

Changes in the transcript abundance of genes involved in central metabolic pathways, fatty acid biosynthesis, and the PKS–NRPS pathway. Key enzymes with logFC values are included in the map with their names written out. Red represents up- and green represents downregulation. G6PD glucose-6-phosphate dehydrogenase, 6PGD 6-glucose*phosphate dehydrogenase, IDH isocitric dehydrogenase, PDH pyruvate dehydrogenase, CS citrate-synthase, fadD acyl-CoA synthetase, FAS1 Fatty acid synthase fas1, ELO2 fatty acid elongase 2, PKS polyketide synthase, NRPS nonribosomal peptide synthetase, LPIN Lipid phosphate phosphohydrolase

Candidate Homo sapiens genes, from OCR of the figure and alias matching: G6PD, UBL4A, PGD, PDP1, DLAT, DLD, PDHA1, PDHA2, PDHB, PDHX, FADD, DECR1, IDH1, IDH2, FAS
